CLTC
Organism: Homo sapiens

Complexes listed under this subunit:
1. CLTC x2 [PDB; PDB:7bn2]
2. PIK3C2A, CLTC [KEGG-MEDICUS]
3. CLTA, CLTB, CLTC [KEGG-MEDICUS]
4. CLTC x2, DLGAP5 x3 [PDB; PDB:7zx4]
5. CLTC x4, GTSE1 x4 [PDB; PDB:6qnp, PDB:6qnn]
6. Clathrin: CLTB, CLTCL1, CLTC [Compleat; PMID 9171338]
7. CLTC-PI4K2A complex: CLTC, PI4K2A [CORUM; PMID 23676666]
8. ACAP1-CHC-Glut4 complex: SLC2A4, CLTC, ACAP1 [CORUM; PMID 17664335]
9. p532-Clathrin-HSP70 complex: HSPA1A, CLTC, HERC1 [CORUM; PMID 9233772]
10. HT_DM_Cluster75: ALDH2, CLTA, CLTB, ALDH1B1, CLTCL1, NPEPPS, CLTC, GALE [Compleat; PMID 22036573]
11. AP-2/clathrin vescicle: CHEBI:18348, AP2A2, CLTA, CLTB, CLTCL1, AP2S1, AP2B1, CLTC, AP2M1 [SIGNOR]
12. AP-1/clathrin vescicle: CHEBI:17526, AP1G1, CLTA, CLTB, CLTCL1, AP1S1, CLTC, AP1B1, AP1M1 [SIGNOR]
13. AP-3/clathrin vescicle: CHEBI:18348, AP3B1, AP3D1, CLTA, CLTB, CLTCL1, AP3M2, AP3S2, CLTC, AP3B2, AP3S1, AP3M1 [SIGNOR]
14. PI4K2A-WASH complex: AP3B1, NEDD4, CAPZB, DNM2, CAPZA1, CLTC, WASHC5, WASHC4, FKBP15, WASHC2A, ARHGEF1, ARHGEF2, DOCK7, PI4K2A [CORUM; PMID 23676666]